Thiamine metabolism

ModelSEED model template for Gram-negative bacteria, version 7. Each reaction is followed by the functional roles that bring it into a model.

ATP + H+ + 4-Amino-5-phosphomethyl-2-methylpyrimidine => ADP + 4-Amino-2-methyl-5-diphosphomethylpyrimidine (rxn03108; conditional)
  requires: Hydroxymethylpyrimidine phosphate kinase ThiD (EC 2.7.4.7) OR phosphomethylpyrimidine kinase (EC 2.7.4.7)
ATP + Toxopyrimidine => ADP + H+ + 4-Amino-5-phosphomethyl-2-methylpyrimidine (rxn02484; conditional)
  requires: Hydroxymethylpyrimidine phosphate kinase ThiD (EC 2.7.4.7) OR hydroxymethylpyrimidine kinase (EC 2.7.1.49)
L-Cysteine + C15811 <=> L-Alanine + C15812 (rxn07292; conditional)
Glycine => 3 H+ + Iminoglycine (rxn07295; conditional)
  requires: Glycine oxidase ThiO (EC 1.4.3.19)
2-[(2R,5Z)-2-Carboxy-4-methylthiazol-5(2H)-ylidene]ethyl phosphate => 2-(2-Carboxy-4-methylthiazol-5-yl)ethyl phosphate (rxn16823; conditional)
  requires: Thiazole tautomerase TenI (EC 5.3.99.10)
H+ + 4-Amino-2-methyl-5-diphosphomethylpyrimidine + 2-(2-Carboxy-4-methylthiazol-5-yl)ethyl phosphate => CO2 + PPi + Thiamine phosphate (rxn23042; conditional)
  requires: Thiamin-phosphate synthase ThiN (EC 2.5.1.3) OR Thiamin-phosphate pyrophosphorylase (EC 2.5.1.3) OR thiamine-phosphate pyrophosphorylase, putative
ATP + H+ + Thiamine phosphate => ADP + TPP (rxn00438; conditional)
  requires: Thiamine-monophosphate kinase (EC 2.7.4.16)
H2O + TPP => Phosphate + 2 H+ + Thiamine phosphate (rxn00436; conditional)
ATP + Thiamin => ADP + H+ + Thiamine phosphate (rxn01538; conditional)
  requires: Thiamine kinase (EC 2.7.1.89)
O2 + Thiamin => H2O2 + Thiamine aldehyde (rxn00026; conditional)
H2O + O2 + Thiamine aldehyde => H2O2 + H+ + Thiamin acetic acid (rxn00052; conditional)
S-Adenosyl-L-methionine + AIR => Formate + L-Methionine + 2 H+ + CO + 4-Amino-5-phosphomethyl-2-methylpyrimidine + 5'-Deoxyadenosine (rxn20643; conditional)
  requires: Hydroxymethylpyrimidine phosphate synthase ThiC (EC 4.1.99.17) AND Phosphomethylpyrimidine synthase ThiC (EC 4.1.99.17)
O2 + Glycine => H2O2 + Iminoglycine + H+ (rxn23045; conditional)
  requires: Glycine oxidase ThiO (EC 1.4.3.19)
ATP + TPP => ADP + Thiamin triphosphate (rxn00437; conditional)
H2O + Thiamin triphosphate => Phosphate + TPP + H+ (rxn00439; conditional)
ATP + Thiamin => AMP + TPP + H+ (rxn00440; conditional)
  requires: Thiamin pyrophosphokinase (EC 2.7.6.2) OR thiamine diphosphokinase (EC 2.7.6.2)
H2O + Thiamin => H+ + Toxopyrimidine + 4-Methyl-5--2-hydroxyethyl-thiazole (rxn01537; conditional)
  requires: Thiaminase II (EC 3.5.99.2) involved in salvage of thiamin pyrimidine moiety OR Thiaminase II (EC 3.5.99.2) involved in salvage of thiamin pyrimidine moiety, TenA subgroup with Cys in active site OR Thiaminase II (EC 3.5.99.2) involved in salvage of thiamin pyrimidine moiety, TenA subgroup with conserved Glu in active site
ATP + 4-Methyl-5--2-hydroxyethyl-thiazole => ADP + H+ + 4-Methyl-5--2-phosphoethyl-thiazole (rxn03075; conditional)
  requires: Hydroxyethylthiazole kinase (EC 2.7.1.50)
4-Methyl-5--2-phosphoethyl-thiazole + 4-Amino-2-methyl-5-diphosphomethylpyrimidine => PPi + Thiamine phosphate (rxn02305; conditional)
  requires: Thiamin-phosphate pyrophosphorylase (EC 2.5.1.3) OR (thiamine-phosphate diphosphorylase (EC 2.5.1.3) AND thiamine-phosphate pyrophosphorylase, putative)
H2O + Thiamine phosphate => Phosphate + Thiamin (rxn01539; conditional)
Thiamin + Pyridine <=> Heteropyrithiamine + 4-Methyl-5--2-hydroxyethyl-thiazole (rxn02055; conditional)